Receptor: Prtg
Organism: Mus musculus
Protein name: Protogenin

Ligands in cell-cell communication lists:
Dnajb11 (DnaJ homolog subfamily B member 11): listed by ConnectomeDB2025, LIANA mouse consensus; PMID 20335479
Wfikkn2 (WAP, Kazal, immunoglobulin, Kunitz and NTR domain-containing protein 2): listed by ConnectomeDB2025, LIANA mouse consensus; PMID 32822567, 37398498
Hapln1 (Hyaluronan and proteoglycan link protein 1): listed by LIANA mouse consensus